Reaction: D-xylose (MNXM169454) + NADP(+) (MNXM5) = D-xylono-1,5-lactone (MNXM1737) + H(+) (MNXM1) + NADPH (MNXM738702)
Mass and charge balanced.

The same reaction in each source database:
- BiGG: H+ + Nicotinamide adenine dinucleotide phosphate - reduced + D-Xylonolactone = Nicotinamide adenine dinucleotide phosphate + D-Xylose
- KEGG: D-Xylose + NADP+ <=> D-Xylonolactone + NADPH + H+
- MetaCyc: D-xylopyranose + NADP+ <=> D-xylono-1,5-lactone + NADPH + H+
- Rhea: D-xylose + NADP(+) = D-xylono-1,5-lactone + NADPH + H(+)
- ModelSEED: NADP + Xylose = NADPH + H+ + D-Xylonolactone

Names: D-xylose:NADP+ 1-oxidoreductase; R01430; D-xylose 1-dehydrogenase (NADP(+), D-xylono-1,5-lactone-forming); aldose 1-dehydrogenase [NAD(P)(+)]
EC numbers: 1.1.1.179 (D-xylose 1-dehydrogenase (NADP(+), D-xylono-1,5-lactone-forming)); 1.1.1.359 (aldose 1-dehydrogenase [NAD(P)(+)])
Source identifiers: BiGG XYLOR, KEGG R01430, MetaCyc D-XYLOSE-1-DEHYDROGENASE-NADP+-RXN, Rhea 22000, ModelSEED rxn01042
MetaNetX MNXR105257
